Sterol regulatory element-binding proteins (SREBP) signaling
Homo sapiens pathway, WikiPathways WP1982
Classified as: obsolete hypercholesterolemia; sterol regulatory element-binding protein signaling pathway; hepatocyte; fatty acid biosynthetic pathway; cholesterol biosynthetic pathway

Sterol regulatory element-binding proteins (SREBPs) are membrane-bound proteins that act as transcription factors. They regulate lipid, especially cholesterol, biosynthesis and uptake at a transcriptional level to maintain cellular lipid homeostasis. In addition, SREBP appears to be involved in a variety of other cellular processes. This pathway of SREBP focuses on the regulation of lipid metabolism by SREBP. The data on which this pathway is based, is derived from a variety of in vitro and in vivo studies using different species, including mouse, rat, hamster and human. 
This pathway served as the basis for a review about SREBP that was published in Genes and Nutrition: PubMed.

Proteins on this pathway have targeted assays available via the CPTAC Assay Portal.

Interactions:
- INSIG1 leads to degradation (stimulated by Insulin, UFAs; catalysed by gp78 (AMFR))
- SCAP [ER] binds SCAP:SREBP2 (SREBF2):SREBP1a,-c (SREBF1) complex
- SCAP:SREBP2 (SREBF2):SREBP1a,-c (SREBF1) complex binds INSIG1:SCAP:INSIG2:SREBP2 (SREBF2):SREBP1a,-c (SREBF1) complex (stimulated by Cholesterol; PMID 10889017, 15452130)
- SCAP:SREBP2 (SREBF2):SREBP1a,-c (SREBF1) complex binds SAR1A:SCAP:SREBP2 (SREBF2):SREBP1a,-c (SREBF1):SAR1B complex (inhibited by TRC8 (RNF139))
- SAR1A:SCAP:SREBP2 (SREBF2):SREBP1a,-c (SREBF1):SAR1B complex binds SEC13:SEC23A:SEC23B:SEC24A:SEC24B:SEC24C:SEC24D:SAR1A:SCAP:SREBF2:SREBP1a,-c (SREBF1):SAR1B:SEC31A:SEC31B complex
- SEC13:SEC23A:SEC23B:SEC24A:SEC24B:SEC24C:SEC24D:SAR1A:SCAP:SREBF2:SREBP1a,-c (SREBF1):SAR1B:SEC31A:SEC31B complex leads to COPII coated vesicle (stimulated by AKT (AKT1), Glutamine)
- COPII coated vesicle leads to SCAP:SREBP2 (SREBF2):SREBP1a,-c (SREBF1) complex
- SCAP:SREBP2 (SREBF2):SREBP1a,-c (SREBF1) complex cleaves nSREBP (SREBF1) (inhibited by FGF21 [nucleus], PUFAs; stimulated by mTORC1, Glutamine; catalysed by S2P (MBTPS2) [golgi], S1P (MBTPS1) [golgi]; PMID 10500120)
- nSREBP (SREBF1) binds nSREBP1a,-c (SREBF1) [nucleus] (stimulated by importin beta (KPNB1))
- nSREBP (SREBF1) binds nSREBP2 (SREBF2) [nucleus]
- nSREBP1a,-c (SREBF1) [nucleus] modifies degradation (stimulated by GSK3 (GSK3A), LPIN1, CDK8)
- (SEC23A, SEC23B, SEC24A, SEC24B, SEC24C, SEC24D) binds SEC13:SEC23A:SEC23B:SEC24A:SEC24B:SEC24C:SEC24D:SAR1A:SCAP:SREBF2:SREBP1a,-c (SREBF1):SAR1B:SEC31A:SEC31B complex
- TRC8 (RNF139) leads to degradation (stimulated by Cholesterol)
- Oxysterols [ER] stimulates LXR (NR1H2) [nucleus]
- (SEC13, SEC31A, SEC31B) binds SEC13:SEC23A:SEC23B:SEC24A:SEC24B:SEC24C:SEC24D:SAR1A:SCAP:SREBF2:SREBP1a,-c (SREBF1):SAR1B:SEC31A:SEC31B complex
- (SAR1A, SAR1B) binds SAR1A:SCAP:SREBP2 (SREBF2):SREBP1a,-c (SREBF1):SAR1B complex
- PKA (PRKACA) inhibits LXR (NR1H2) [nucleus]
- Insulin stimulates CDK8 (dashed line)
- Insulin stimulates PI3K (PIK3CA)
- PI3K (PIK3CA) stimulates AKT (AKT1)
- AKT (AKT1) inhibits GSK3 (GSK3A)
- AKT (AKT1) stimulates mTORC1
- mTORC1 stimulates LXR (NR1H2) [nucleus] (dashed line)
- mTORC1 inhibits LPIN1
- RBP4 stimulates PGC-1beta (PPARGC1B) [nucleus]
- Glutamine stimulates SP1 [nucleus] (dashed line)
- Lipogenic enzymes -- (ACACA, GPA (GPAM), FASN, DBI, ACLY, MDH (MDH1), PPARG, ACS (ACSS1), SCD) + Fatty acid synthesis
- SREBP1a,-c (SREBF1) [nucleus] leads to (SREBP2 (SREBF2), SREBP1a,-c (SREBF1)) (stimulated by SIRT1, LXR (NR1H2) [nucleus], Glucose; inhibited by FGF21 [nucleus])
- (SREBP2 (SREBF2), SREBP1a,-c (SREBF1)) binds SCAP:SREBP2 (SREBF2):SREBP1a,-c (SREBF1) complex
- (SREBP2 (SREBF2), SREBP1a,-c (SREBF1)) -- SREBP2 (SREBF2) [nucleus]
- miRNA33b (MIR33B) [nucleus] inhibits Fatty acid degradation
- miRNA33b (MIR33B) [nucleus] inhibits Cholesterol efflux
- INSIG1 [nucleus] leads to (INSIG1, INSIG2)
- (INSIG1, INSIG2) binds INSIG1:SCAP:INSIG2:SREBP2 (SREBF2):SREBP1a,-c (SREBF1) complex (stimulated by Oxysterols [ER])
- ATF6 [nucleus] inhibits nSREBP2 (SREBF2) [nucleus]
- Cholesterogenic enzymes leads to Cholesterol synthesis (with (HMGCR, LSS, HMGCS (HMGCS1), MVD, IDI (IDI1), FDPS, FDFT (FDFT1), SQLE, CYP51A1))
- Cholesterol synthesis leads to Cholesterol
- Lipoprotein metabolism leads to Cholesterol uptake (with (LPL, LDLR, SCARB1))
- Cholesterol uptake leads to Cholesterol
- SIRT1 inhibits nSREBP (SREBF1)
- SIRT1 stimulates AMPK (PRKAA2, PRKAG2, PRKAG3, PRKAB2, PRKAA1, PRKAB1, PRKAG1); AMPK (PRKAA2, PRKAG2, PRKAG3, PRKAB2, PRKAA1, PRKAB1, PRKAG1) stimulates SIRT1
- AMPK (PRKAA2, PRKAG2, PRKAG3, PRKAB2, PRKAA1, PRKAB1, PRKAG1) inhibits nSREBP (SREBF1)
- miRNA33a (MIR33A) [nucleus] inhibits Cholesterol efflux
- INSIG2 [nucleus] leads to (INSIG1, INSIG2)
- Cofactor [nucleus] -- Cofactor [nucleus]
- SRE [nucleus] -- SRE [nucleus]
- SRE [nucleus] -> Gene [nucleus] (transcription/translation)
- Gene [nucleus] -- Gene [nucleus]
- SRE [nucleus] -> Cholesterogenic enzymes; Lipoprotein metabolism (miRNA33a (MIR33A), INSIG2, SREBP2 (SREBF2)) (transcription/translation)

Also drawn, without a connecting line: (NFY (NFYA), CREB (CREB1), SP1, YY1, ARC105 (MED15))

Genes and proteins (71): PRKACA, SCAP, CDK8, INS, PRKAA2, CAMP, PRKAG2, AKT1, AMFR, PRKAG3, KPNB1, SREBF2, MIR33B, PIK3CA, INSIG1, LPIN1, NR1H2, NFYA, PRKAB2, RNF139, SREBF1, ATF6, PRKAA1, MBTPS1, FGF21, GSK3A, PRKAB1, RBP4, MIR33A, PRKAG1, MTOR, HMGCR, SIRT1, INSIG2, SAR1A, SAR1B, SEC23A, SEC23B, SEC24A, SEC24B, SEC24C, SEC24D, SEC13, SEC31A, SEC31B, MBTPS2, CREB1, SP1, YY1, PPARGC1B, MED15, LSS, HMGCS1, MVD, IDI1, FDPS, FDFT1, SQLE, CYP51A1, LPL, LDLR, SCARB1, ACACA, GPAM, FASN, DBI, ACLY, MDH1, PPARG, ACSS1, SCD

Metabolites: Glucose (HMDB0000122), PUFAs (CHEBI:26208), Cholesterol (HMDB0000067), UFAs (CHEBI:26208), Glutamine (HMDB0000641), Oxysterols (CHEBI:53030)

Diagram labels: Legend; Stimulation; Inhibition; Catalysis; Cleavage; Transcription-Translation; Up regulation; Exact mechanism unknown; Positive effect; Negative effect; Nucleus; Golgi
Notes on components:
- PUFAs: Inhibition of SREBP1 processing
- ARC105 (MED15): activator recruited cofactor (ARC)-mediator activator complex
Literature for components:
- SCAP: PMID 11358865
- CDK8: PMID 22684109
- Insulin: PMID 19158095, 19759400
- Glucose: PMID 22031849, 21240525
- PUFAs: PMID 20145241
- AKT (AKT1): PMID 20117946
- gp78 (AMFR): PMID 17043353
- importin beta (KPNB1): PMID 10397761
- UFAs: PMID 18835813
- Glutamine: PMID 21696544
- miRNA33b (MIR33B): PMID 22436747
- LPIN1: PMID 21816276
- LXR (NR1H2): PMID 15266058, 16831124
- Oxysterols: PMID 17428920
- TRC8 (RNF139): PMID 19706601
- ATF6: PMID 14765107
- S1P (MBTPS1): PMID 9488713
- FGF21: PMID 21664250
- GSK3 (GSK3A): PMID 19126544
- RBP4: PMID 23300015
- miRNA33a (MIR33A): PMID 22436747
- mTORC1: PMID 20670887, 22927400
- SIRT1: PMID 20817729, 20103737, 20595232
- SREBP1a,-c (SREBF1): PMID 8402897, 22154484
- S2P (MBTPS2): PMID 10805775
- SP1: PMID 11591434
- YY1: PMID 10318878, 10224053
- PGC-1beta (PPARGC1B): PMID 15680331
- ARC105 (MED15): PMID 16799563
- SIRT1: PMID 22984430
References:
- Bennett MK et al. (1999) Co-stimulation of promoter for low density lipoprotein receptor gene by sterol regulatory element-binding protein and Sp1 is specifically disrupted by the yin yang 1 protein. J Biol Chem. PMID 10224053
- Rottiers V et al. (2012) MicroRNAs in metabolism and metabolic disorders. Nat Rev Mol Cell Biol. PMID 22436747
- Jeon TI et al. (2012) SREBPs: metabolic integrators in physiology and metabolism. Trends Endocrinol Metab. PMID 22154484
- Inoue J et al. (2011) Glutamine stimulates the gene expression and processing of sterol regulatory element binding proteins, thereby increasing the expression of their target genes. FEBS J. PMID 21696544
- Dif N et al. (2006) Insulin activates human sterol-regulatory-element-binding protein-1c (SREBP-1c) promoter through SRE motifs. Biochem J. PMID 16831124
- Ponugoti B et al. (2010) SIRT1 deacetylates and inhibits SREBP-1C activity in regulation of hepatic lipid metabolism. J Biol Chem. PMID 20817729
- Bengoechea-Alonso MT et al. (2009) A phosphorylation cascade controls the degradation of active SREBP1. J Biol Chem. PMID 19126544
- Lee JN et al. (2008) Unsaturated fatty acids inhibit proteasomal degradation of Insig-1 at a postubiquitination step. J Biol Chem. PMID 18835813
- Brown MS et al. (1999) A proteolytic pathway that controls the cholesterol content of membranes, cells, and blood. Proc Natl Acad Sci U S A. PMID 10500120
- Daemen S et al. (2013) A pathway approach to investigate the function and regulation of SREBPs. Genes Nutr. PMID 23516131
- Sakai J et al. (1998) Cleavage of sterol regulatory element-binding proteins (SREBPs) at site-1 requires interaction with SREBP cleavage-activating protein. Evidence from in vivo competition studies. J Biol Chem. PMID 9488713
- Irisawa M et al. (2009) The sterol-sensing endoplasmic reticulum (ER) membrane protein TRC8 hampers ER to Golgi transport of sterol regulatory element-binding protein-2 (SREBP-2)/SREBP cleavage-activated protein and reduces SREBP-2 cleavage. J Biol Chem. PMID 19706601
- Ye J et al. (2000) Asparagine-proline sequence within membrane-spanning segment of SREBP triggers intramembrane cleavage by site-2 protease. Proc Natl Acad Sci U S A. PMID 10805775
- Hao J et al. (2011) PI3K/Akt pathway mediates high glucose-induced lipogenesis and extracellular matrix accumulation in HKC cells through regulation of SREBP-1 and TGF-خ²1. Histochem Cell Biol. PMID 21240525
- Chen G et al. (2004) Central role for liver X receptor in insulin-mediated activation of Srebp-1c transcription and stimulation of fatty acid synthesis in liver. Proc Natl Acad Sci U S A. PMID 15266058
- Yokoyama C et al. (1993) SREBP-1, a basic-helix-loop-helix-leucine zipper protein that controls transcription of the low density lipoprotein receptor gene. Cell. PMID 8402897
- Nagoshi E et al. (1999) Nuclear import of sterol regulatory element-binding protein-2, a basic helix-loop-helix-leucine zipper (bHLH-Zip)-containing transcription factor, occurs through the direct interaction of importin beta with HLH-Zip. Mol Biol Cell. PMID 10397761
- Walker AK et al. (2010) Conserved role of SIRT1 orthologs in fasting-dependent inhibition of the lipid/cholesterol regulator SREBP. Genes Dev. PMID 20595232
- Yamamoto T et al. (2007) Protein kinase A suppresses sterol regulatory element-binding protein-1C expression via phosphorylation of liver X receptor in the liver. J Biol Chem. PMID 17296605
- Düvel K et al. (2010) Activation of a metabolic gene regulatory network downstream of mTOR complex 1. Mol Cell. PMID 20670887
- Zhang Y et al. (2011) The link between fibroblast growth factor 21 and sterol regulatory element binding protein 1c during lipogenesis in hepatocytes. Mol Cell Endocrinol. PMID 21664250
- Sun LP et al. (2005) Insig required for sterol-mediated inhibition of Scap/SREBP binding to COPII proteins in vitro. J Biol Chem. PMID 15899885
- Lee JN et al. (2006) Sterol-regulated degradation of Insig-1 mediated by the membrane-bound ubiquitin ligase gp78. J Biol Chem. PMID 17043353
- Defour A et al. (2012) Sirtuin 1 regulates SREBP-1c expression in a LXR-dependent manner in skeletal muscle. PLoS One. PMID 22984430
- Matsuda M et al. (2001) SREBP cleavage-activating protein (SCAP) is required for increased lipid synthesis in liver induced by cholesterol deprivation and insulin elevation. Genes Dev. PMID 11358865
- Yellaturu CR et al. (2009) Insulin enhances the biogenesis of nuclear sterol regulatory element-binding protein (SREBP)-1c by posttranscriptional down-regulation of Insig-2A and its dissociation from SREBP cleavage-activating protein (SCAP).SREBP-1c complex. J Biol Chem. PMID 19759400
- Peterson TR et al. (2011) mTOR complex 1 regulates lipin 1 localization to control the SREBP pathway. Cell. PMID 21816276
- Sato R (2010) Sterol metabolism and SREBP activation. Arch Biochem Biophys. PMID 20541520
- Zeng L et al. . PMID 14765107
- Yang F et al. (2006) An ARC/Mediator subunit required for SREBP control of cholesterol and lipid homeostasis. Nature. PMID 16799563
- Yellaturu CR et al. (2009) Insulin enhances post-translational processing of nascent SREBP-1c by promoting its phosphorylation and association with COPII vesicles. J Biol Chem. PMID 19158095
- Radhakrishnan A et al. (2007) Sterol-regulated transport of SREBPs from endoplasmic reticulum to Golgi: oxysterols block transport by binding to Insig. Proc Natl Acad Sci U S A. PMID 17428920
- Radhakrishnan A et al. (2000) Chemical activity of cholesterol in membranes. Biochemistry. PMID 10889017
- Ericsson J et al. (1999) YY1 is a negative regulator of transcription of three sterol regulatory element-binding protein-responsive genes. J Biol Chem. PMID 10318878
- Ruderman NB et al. (2010) AMPK and SIRT1: a long-standing partnership? Am J Physiol Endocrinol Metab. PMID 20103737
- Owen JL et al. (2012) Insulin stimulation of SREBP-1c processing in transgenic rat hepatocytes requires p70 S6-kinase. Proc Natl Acad Sci U S A. PMID 22927400
- Xia M et al. (2013) Retinol binding protein 4 stimulates hepatic SREBP-1 and increases lipogenesis through PGC-1beta-dependent pathway. Hepatology. PMID 23300015
- Li Y et al. (2011) AMPK phosphorylates and inhibits SREBP activity to attenuate hepatic steatosis and atherosclerosis in diet-induced insulin-resistant mice. Cell Metab. PMID 21459323
- Shimano H (2001) Sterol regulatory element-binding proteins (SREBPs): transcriptional regulators of lipid synthetic genes. Prog Lipid Res. PMID 11591434
- Krycer JR et al. (2010) The Akt-SREBP nexus: cell signaling meets lipid metabolism. Trends Endocrinol Metab. PMID 20117946
- Adams CM et al. (2004) Cholesterol and 25-hydroxycholesterol inhibit activation of SREBPs by different mechanisms, both involving SCAP and Insigs. J Biol Chem. PMID 15452130
- Lin J et al. (2005) Hyperlipidemic effects of dietary saturated fats mediated through PGC-1beta coactivation of SREBP. Cell. PMID 15680331
- Takeuchi Y et al. (2010) Polyunsaturated fatty acids selectively suppress sterol regulatory element-binding protein-1 through proteolytic processing and autoloop regulatory circuit. J Biol Chem. PMID 20145241
- Engelking LJ et al. (2004) Overexpression of Insig-1 in the livers of transgenic mice inhibits SREBP processing and reduces insulin-stimulated lipogenesis. J Clin Invest. PMID 15085196
- Zhao X et al. (2012) Regulation of lipogenesis by cyclin-dependent kinase 8-mediated control of SREBP-1. J Clin Invest. PMID 22684109
- Uttarwar L et al. (2011) SREBP-1 Activation by Glucose Mediates TGFخ² Upregulation in Mesangial Cells. Am J Physiol Renal Physiol. PMID 22031849
- Gong Y et al. (2006) Sterol-regulated ubiquitination and degradation of Insig-1 creates a convergent mechanism for feedback control of cholesterol synthesis and uptake. Cell Metab. PMID 16399501